e_coli_core: Citric Acid Cycle
Organism: Escherichia coli str. K-12 substr. MG1655
8 reactions and 13 genes.

1. Succinyl-CoA synthetase (ADP-forming), EC 6.2.1.5
   Succinate + ATP + CoA <=> Phosphate + Succinyl-CoA + ADP  (cytosol)
   Genes: sucC and sucD

2. Fumarase, EC 4.2.1.2
   H2O + Fumarate <=> L-Malate  (cytosol)
   Genes: fumA or fumB or fumC

3. Malate dehydrogenase, EC 1.1.1.299, 1.1.1.37
   L-Malate + NAD+ <=> H+ + NADH + Oxaloacetate  (cytosol)
   Genes: mdh

4. Citrate synthase, EC 2.3.3.1, 2.3.3.16, 2.3.3.3
   H2O + Oxaloacetate + Acetyl-CoA => H+ + Citrate + CoA  (cytosol)
   Genes: gltA

5. Aconitase (half-reaction A, Citrate hydro-lyase), EC 4.2.1.3
   Citrate <=> H2O + Cis-Aconitate  (cytosol)
   Genes: acnB or acnA

6. Aconitase (half-reaction B, Isocitrate hydro-lyase), EC 4.2.1.3
   H2O + Cis-Aconitate <=> Isocitrate  (cytosol)
   Genes: acnB or acnA

7. Isocitrate dehydrogenase (NADP), EC 1.1.1.42
   Isocitrate + NADP+ <=> NADPH + 2-Oxoglutarate + CO2  (cytosol)
   Genes: icd

8. 2-Oxogluterate dehydrogenase, EC 1.2.1.52, 1.2.4.2, 1.8.1.4
   NAD+ + 2-Oxoglutarate + CoA => NADH + Succinyl-CoA + CO2  (cytosol)
   Genes: lpd and sucA and sucB